Pathway figure: Migration and invasion of GBM cells is related to the inherent capacity and the cellular interactions that occur on the migratory front
Paper: Glioblastoma Microenvironment and Invasiveness: New Insights and Therapeutic Targets. José Ignacio Erices, et al. Int J Mol Sci. 2023 Apr;24(8). PMC10139189, F1
Automatic matches of the figure's words to Homo sapiens gene names (unchecked): SOX2, WNT5A, LIF, GSC, CDH2, ANGPT2, TH, WNT3, CD44, CX3CR1, CXCR4

Caption: The migration and invasion of GBM cells is related to the inherent capacity and the cellular interactions that occur on the migratory front. (a) The invasiveness of GSCs is greater when it they are enriched in CD144, CD44, and KLRC3 markers. Along with the above, the activation of the signaling pathways SOX2, Wnt5a, LIF, TGF-β, and Hh has been related to the invasive phenotype. (b) GBM cells infiltrate vascular areas and interact with ECs. These cells secrete factors such as VEGF, Ang-1, BK, IL-8, and SDF-1, which promote cell invasion by expressing adhesion proteins such as N-cadherin and integrin on GSCs and non-GSCs. (c) Glial cells secrete IL-6, GNDF, CTGF, and ANGPT2, which promote the invasion of GBM cells (not GSC). On the other hand, connexin 43, whose expression is elevated in astrocytes associated with gliomas, is an important gap junction protein that allows direct communication between astrocytes and GBM cells. Activation of CX3CL1/CX3CR1 in tumor-associated microglia/macrophages (TAMs) increases the adhesion/migration capacity of GBM cells through the expression of MMP-2, -9, and -14.Finally, the secretion of Wnt3 by non-GSCs towards microglial cells, induce the transition to profile like M2; this activation increases the invasion of GBM cells.
